Flvcr1 (MGI:MGI:2444881)
Organism: Mus musculus
Type: Gene Ontology causal activity model

Annotated activities:
- Flvcr1 acts causally upstream of or within regulation of organ growth [PMID 18258918]
- Flvcr1 acts causally upstream of or within mitochondrial transport [GO_REF:0000008]
- Flvcr1 acts causally upstream of or within heme transport [GO_REF:0000008]
- Flvcr1 acts causally upstream of or within head morphogenesis [PMID 18258918]
- Flvcr1 acts causally upstream of or within erythrocyte differentiation [GO_REF:0000008]
- Flvcr1 acts causally upstream of or within multicellular organism growth [PMID 18258918]
- Flvcr1 acts causally upstream of or within limb morphogenesis [PMID 18258918]
- Flvcr1 acts causally upstream of or within in utero embryonic development [PMID 18258918]
- Flvcr1 acts causally upstream of or within embryonic digit morphogenesis [PMID 18258918]
- Flvcr1 acts causally upstream of or within embryonic skeletal system morphogenesis [PMID 23187127]
- Flvcr1 acts causally upstream of or within blood vessel development [PMID 23187127]
- Flvcr1 acts causally upstream of or within spleen development (results in development of spleen) [PMID 18258918]
Other statements:
- Flvcr1 (located in mitochondrion) [GO_REF:0000008]